An enzyme

The enzyme described above: Transferred to 4.4.1.23
EC 4.2.99.19
Class: Lyases > Carbon-oxygen lyases > Other carbon-oxygen lyases

Comment:
Transferred entry: 2-hydroxypropyl-CoM lyase. Now EC 4.4.1.23, 2-hydroxypropyl-CoM lyase. The enzyme was incorrectly classified as acting on a C-O bond rather than a C-S bond

History:
EC 4.2.99.19 created 2001, deleted 2005
